# Targets of CAD1

Organism: Saccharomyces cerevisiae S288C
Source: Saccharomyces Genome Database

Activated targets (1):
- OSI1 (YKL071W), Osi1p: cellular response to aldehyde

Regulator gene: YDR423C, Cad1p
